DNA-directed RNA polymerase II subunit RPB7 (gene POLR2G, UniProt P62487, HMDBP11922, locus 11q13.1); also called RNA polymerase II subunit B7, DNA-directed RNA polymerase II subunit G, RNA polymerase II 19 kDa subunit, RPB19

Organism: Homo sapiens
Specific function: DNA-dependent RNA polymerase catalyzes the transcription of DNA into RNA using the four ribonucleoside triphosphates as substrates. Component of RNA polymerase II which synthesizes mRNA precursors and many functional non-coding RNAs. Pol II is the central component of the basal RNA polymerase II transcription machinery. It is composed of mobile elements that move relative to each other. RPB7 is part of a subcomplex with RPB4 that binds to a pocket formed by RPB1, RPB2 and RPB6 at the base of the clamp element. The RBP4-RPB7 subcomplex seems to lock the clamp via RPB7 in the closed conformation thus preventing double stranded DNA to enter the active site cleft. The RPB4-RPB7 subcomplex binds single-stranded DNA and RNA (By similarity). Binds RNA.

Reactions
reaction R00435 (experimental data)
reaction R00441 (experimental data)
reaction R00442 (experimental data)
reaction R00443 (experimental data)

Associated metabolites
Adenosine triphosphate; Pyrophosphate; Guanosine triphosphate; Cytidine triphosphate; Uridine triphosphate

Pathways
Epstein-Barr virus infection (map05169); Huntington disease (map05016); Purine metabolism (map00230); Pyrimidine metabolism (map00240); RNA polymerase (map03020)

Gene Ontology
Biological process: positive regulation of viral transcription; 7-methylguanosine mRNA capping; transcription-coupled nucleotide-excision repair; protein phosphorylation; mRNA splicing, via spliceosome; transcription elongation from RNA polymerase II promoter; transcription initiation from RNA polymerase II promoter; apoptotic process; viral reproduction
Cellular component: DNA-directed RNA polymerase II, core complex
Molecular function: DNA-directed RNA polymerase activity; RNA binding